sulfonate transport system permease protein
KEGG ortholog K15554
Symbol: ssuC

Pathways
- Sulfur metabolism (map00920)
- ABC transporters (map02010)

Functional classification
- KEGG Orthology (KO) > Brite Hierarchies > Protein families: signaling and cellular processes > Transporters
- Transporters > ABC transporters, prokaryotic type > Mineral and organic ion transporters > Sulfonate transporter

Genes in model organisms
- Escherichia coli K-12 MG1655: ssuC
- Bacillus subtilis subsp. subtilis 168: ssuC
- Pseudomonas aeruginosa PAO1: PA0185, PA2295, PA2307, PA3443, PA3448

Cross-references
- COG: COG0600
- TC: 3.A.1.17.2

References
- Endoh T et al. Characterization and identification of genes essential for dimethyl sulfide utilization in Pseudomonas putida strain DS1. Appl Microbiol Biotechnol 62:83-91 (2003) doi:10.1007/s00253-003-1233-7
- Eichhorn E et al. Deletion analysis of the Escherichia coli taurine and alkanesulfonate transport systems. J Bacteriol 182:2687-95 (2000) doi:10.1128/JB.182.10.2687-2695.2000
